Selenocysteinyl-tRNA(Sec) biosynthesis in Pediococcus pentosaceus (strain ATCC 25745 / CCUG 21536 / LMG 10740 / 183-1w)

Class: Aminoacyl-tRNA biosynthesis

Sub-pathway: L-seryl-tRNA(Sec) from L-serine and tRNA(Sec)
Step 1 of 1: Serine--tRNA ligase, gene serS (PEPE_1436), UniProt Q03EA5, EC 6.1.1.11
  tRNA(Ser) + L-serine + ATP = L-seryl-tRNA(Ser) + AMP + diphosphate + H(+) [RHEA:12292]
  tRNA(Sec) + L-serine + ATP = L-seryl-tRNA(Sec) + AMP + diphosphate + H(+) [RHEA:42580]
  Location: Cytoplasm
  Evidence for the pathway: by sequence model
